L-methionine biosynthesis via de novo pathway in Dinoroseobacter shibae (strain DSM 16493 / NCIMB 14021 / DFL 12)

Class: Amino-acid biosynthesis

Sub-pathway: O-acetyl-L-homoserine from L-homoserine
Step 1 of 1: Homoserine O-acetyltransferase, gene metAA (Dshi_1593), UniProt A8LKX1, EC 2.3.1.31
  L-homoserine + acetyl-CoA = O-acetyl-L-homoserine + CoA [RHEA:13701]
  Location: Cytoplasm
  Evidence for the pathway: by sequence model
